Automatic matches of the figure's words to Homo sapiens gene names (unchecked): MAPK8, MAPK9, MAPK10

Caption: Mechanisms of lipotoxicity in NAFLD. The mechanisms of lipotoxicity involve several cellular processes, such as ER stress, mitochondrial dysfunction, lysosomal dysfunction, the release of extracellular vesicles (EVs) and hypoxia, ultimately leading to cell death. Additionally, the activation of JNK signaling pathway also plays an important role in lipoapoptosis and its activation is closely associated with ER stress/UPR and mitochondrial dysfunction
Paper: How does hepatic lipid accumulation lead to lipotoxicity in non-alcoholic fatty liver disease?. Yana Geng, et al. Hepatol Int. 2021 Feb;15(1):21-35. PMC7886759, F2
Pathway figure: Lipotoxicity in NAFLD
